Different endothelial responses to different patterns of flow
Flow pattern-dependent endothelial cell responses through transcriptional regulation. Hiroyuki Nakajima, et al. Cell Cycle. 2017;16(20):1893-1901. PMC5638382, F1

Different endothelial responses to different patterns of flow. (A) ECs lining straight blood vessels are exposed to laminar shear stress, whereas those linging branching or curved blood vessels are exposed to disturbed flow. (B) High laminar flow induces quiesent phenotypes in ECs including low proliferation rate, reduced cell death, and anti-inflammatory gene expression (left panels), while low or disturbed flow induces atheroprone phenotypes in ECs including high proliferation rate, increased cell death, and inflammatory gene expression (right panels). High laminar flow induces the expression of KLF2 and KLF4 via the MEK5/ERK5/MEF2 signaling pathway. KLF2 promotes the activation of Nrf2 and both KLF2 and Nrf2 promote quiescent phenotypes of ECs. Low or disturbed flow upregulates the expression of NFκB through JNK and its downstream ATF2. Flow-driven NFκB activation is mediated by integrin-dependent signaling upon binding to fibronectin. AP-1-, EGR1-, and YAP-dependent gene expression is also induced by disturbed flow. RhoA and F-actin are responsible for determinging the localization of YAP in sheared ECs, although it is not determined whether disturbed flow regulates the canonical Hippo pathway.

Candidate Homo sapiens genes, from OCR of the figure and alias matching: RHOA, KLF2, KLF4, ATF2, EGR1
